Dietary Polyunsaturated Fatty Acids and Inflammation: The Role of Phospholipid Biosynthesis
Dietary Polyunsaturated Fatty Acids and Inflammation: The Role of Phospholipid Biosynthesis. William Raphael, et al. Int J Mol Sci. 2013 Oct;14(10):21167-21188. PMC3821664, F3

The utilization of long chain fatty acids for de novo phospholipid biosynthesis (Kennedy pathway, red arrows and boxes), post-synthetic modification of phospholipids by reacylation (Lands’ cycle, green arrow), and the metabolism of phospholipids to oxidized lipid mediators of inflammation (orange arrow and box) in critical cells during inflammatory responses, such as vascular endothelial cells and mononuclear leukocytes. Origins of fatty acid substrate addressed in this review are (solid blue arrows and boxes) adipose triacylglycerol-derived fatty acid 1, fatty acid synthesized de novo2, recently absorbed dietary fatty acid 3, and phospholipid-derived fatty acid, cleaved by phospholipases then recycled for phospholipid biosynthesis 4 (broken blue arrow).
